MNXR163274: reaction in the MetaNetX namespace

Reaction: Alpha,beta-dihydroxyethyl-TPP + glyceraldehyde 3-phosphate = D-xylulose 5-phosphate + thiamine diphosphate
Not balanced or not checked.
Compounds:
- Alpha,beta-dihydroxyethyl-TPP (MNXM1092871; biggM:dhettp)
- glyceraldehyde 3-phosphate (MNXM1372044; chebi:17138), C3H7O6P, charge 0, SMILES O=CC(O)COP(=O)(O)O
- D-xylulose 5-phosphate (MNXM186; chebi:57737), C5H9O8P, charge -2, SMILES O=C(CO)[C@@H](O)[C@H](O)COP(=O)([O-])[O-]
- thiamine diphosphate (MNXM256; chebi:58937), C12H16N4O7P2S, charge -2, SMILES CC1=NC(N)=C(C[N+]2=CSC(CCOP(=O)([O-])OP(=O)([O-])[O-])=C2C)C=N1

The same reaction in each source database:
- BiGG X5TDG: Glyceraldehyde 3-phosphate + Alpha,beta-dihydroxyethyl-TPP = 3 H+ + Thiamine diphosphate + D-Xylulose 5-phosphate
